Enzyme: ornithine carbamoyltransferase
EC 2.1.3.3
Class: Transferases > Transferring one-carbon groups > Carboxy- and carbamoyltransferases
Systematic name: carbamoyl-phosphate:L-ornithine carbamoyltransferase
Also called: citrulline phosphorylase; ornithine transcarbamylase; OTC; carbamylphosphate-ornithine transcarbamylase; L-ornithine carbamoyltransferase; L-ornithine carbamyltransferase; L-ornithine transcarbamylase; ornithine carbamyltransferase

Reaction
* carbamoyl phosphate + L-ornithine = phosphate + L-citrulline

Reactions in KEGG
* Carbamoyl phosphate + L-Ornithine <=> Orthophosphate + L-Citrulline (R01398)

Substrates
* carbamoyl phosphate; L-ornithine

Products
* phosphate; L-citrulline

Pathways
* Arginine biosynthesis (map00220)
* Metabolic pathways (map01100)
* Biosynthesis of secondary metabolites (map01110)

Comment
* The plant enzyme also catalyses the reactions of EC 2.1.3.6 putrescine carbamoyltransferase, EC 2.7.2.2 carbamate kinase and EC 3.5.3.12 agmatine deiminase, thus acting as putrescine synthase, converting agmatine [(4-aminobutyl)guanidine] and ornithine into putrescine and citrulline, respectively.

Orthologs
* ornithine carbamoyltransferase (OTC, argF, K00611): human OTC; budding yeast ARG3; Arabidopsis OTC; E. coli argF, argI

History
* EC 2.1.3.3 created 1961

References
* Bishop SH and Grisolia S. Crystalline ornithine transcarbamylase. Biochim Biophys Acta 139:344-8 (1967) PMID:6034676
* Marshall M and Cohen PP. Ornithine transcarbamylase from Streptococcus faecalis and bovine liver. I. Isolation and subunit structure. J Biol Chem 247:1641-53 (1972) PMID:4622303
* Marshall M and Cohen PP. Ornithine transcarbamylase from Streptococcus faecalis and bovine liver. II. Multiple binding sites for carbamyl-P and L-norvaline, correlation with steady state kinetics. J Biol Chem 247:1654-68 (1972) PMID:4622304
* Marshall M and Cohen PP. Ornithine transcarbamylase from Streptococcus faecalis and bovine liver. 3. Effects of chemical modifications of specific residues on ligand binding and enzymatic activity. J Biol Chem 247:1669-82 (1972) PMID:4622305
